Protoporphyrin-IX biosynthesis in Alcanivorax borkumensis (strain ATCC 700651 / DSM 11573 / NCIMB 13689 / SK2)

Class: Porphyrin-containing compound metabolism

Sub-pathway: 5-aminolevulinate from L-glutamyl-tRNA(Glu)
Step 1 of 2: Glutamyl-tRNA reductase, gene hemA (ABO_0522), UniProt Q0VS78, EC 1.2.1.70
  (S)-4-amino-5-oxopentanoate + tRNA(Glu) + NADP(+) = L-glutamyl-tRNA(Glu) + NADPH + H(+) [RHEA:12344]
  Evidence for the pathway: by sequence model
Step 2 of 2: Glutamate-1-semialdehyde 2,1-aminomutase, gene hemL (ABO_0354), UniProt Q0VSP6, EC 5.4.3.8
  (S)-4-amino-5-oxopentanoate = 5-aminolevulinate [RHEA:14265]
  Cofactors: pyridoxal 5'-phosphate
  Location: Cytoplasm
  Evidence for the pathway: by sequence model

Sub-pathway: coproporphyrinogen-III from 5-aminolevulinate
Step 2 of 4: Porphobilinogen deaminase, gene hemC (ABO_2322), UniProt Q0VM28, EC 2.5.1.61
  4 porphobilinogen + H2O = hydroxymethylbilane + 4 NH4(+) [RHEA:13185]
  Cofactors: dipyrromethane
  Function: Tetrapolymerization of the monopyrrole PBG into the hydroxymethylbilane pre-uroporphyrinogen in several discrete steps.
  Evidence for the pathway: by sequence model
Step 4 of 4: Uroporphyrinogen decarboxylase, gene hemE (ABO_2227), UniProt Q0VMC3, EC 4.1.1.37
  uroporphyrinogen III + 4 H(+) = coproporphyrinogen III + 4 CO2 [RHEA:19865]
  Location: Cytoplasm
  Function: Catalyzes the decarboxylation of four acetate groups of uroporphyrinogen-III to yield coproporphyrinogen-III.
  Evidence for the pathway: by sequence model

Sub-pathway: protoporphyrinogen-IX from coproporphyrinogen-III (O2 route)
Step 1 of 1: Oxygen-dependent coproporphyrinogen-III oxidase, gene hemF (ABO_0135), UniProt Q0VTD7, EC 1.3.3.3
  coproporphyrinogen III + O2 + 2 H(+) = protoporphyrinogen IX + 2 CO2 + 2 H2O [RHEA:18257]
  Cofactors: a divalent metal cation
  Location: Cytoplasm
  Function: Involved in the heme biosynthesis. Catalyzes the aerobic oxidative decarboxylation of propionate groups of rings A and B of coproporphyrinogen-III to yield the vinyl groups in protoporphyrinogen-IX.
  Evidence for the pathway: by sequence model
